cyhalothrin
Bradysia odoriphaga, Comparative Toxicogenomics Database, MeSH C037304

Cyhalothrin results in decreased expression of mRNA:
- GSTD2 (PMID 31411878)

Effects on cell and tissue processes:
- cyhalothrin results in increased positive regulation of glutathione peroxidase activity, in Tissues (PMID 31411878)
- cyhalothrin results in increased positive regulation of reactive oxygen species biosynthetic process, in Tissues (PMID 31411878)
